# NrdR - Bacillales

Organism: Bacillales
Source: RegPrecise 3
Regulator type: Transcription factor
Regulation mode: repressor
Genomes: Bacillus clausii KSM-K16 (4 genes); Oceanobacillus iheyensis HTE831 (3 genes); Bacillus subtilis subsp. subtilis str. 168 (4 genes); Bacillus cereus ATCC 14579 (3 genes); Geobacillus kaustophilus HTA426 (3 genes); Bacillus halodurans C-125 (3 genes); Bacillus licheniformis DSM 13 (4 genes); Bacillus pumilus SAFR-032 (4 genes); Paenibacillus sp. JDR-2 (4 genes); Bacillus amyloliquefaciens FZB42 (4 genes); Anoxybacillus flavithermus WK1 (4 genes)
Most common sites: ATACTATATATTGTGT, ATACTATATATAGTGT, AATCAATATATTGATT, CTACCATATGTGGTAT, ATACAAGATATAGAAA, AATCTATATATTGTGT

Regulated gene orthologs, most conserved first:
- nrdI (Ribonucleotide reduction protein NrdI): 7 of 11 genomes (ABC3107, BSU17370, BC1353, BLi01965, BPUM_1628, Pjdr2_4012, RBAM_017170)
- nrdE (Ribonucleotide reductase of class Ib (aerobic), alpha subunit (EC 1.17.4.1)): 7 of 11 genomes (ABC3108, BSU17380, BC1354, BLi01966, BPUM_1629, Pjdr2_4011, RBAM_017180)
- nrdF (Ribonucleotide reductase of class Ib (aerobic), beta subunit (EC 1.17.4.1)): 7 of 11 genomes (ABC3109, BSU17390, BC1355, BLi01967, BPUM_1630, Pjdr2_4010, RBAM_017190)
- ymaB (Putative enzyme involved in deoxyribonucleotide synthesis): 5 of 11 genomes (ABC3110, BSU17400, BLi01968, BPUM_1631, RBAM_017200)
- nrdA (Ribonucleotide reductase of class Ia (aerobic), alpha subunit (EC 1.17.4.1)): 4 of 11 genomes (OB3089, GK0911, BH0501, Aflv_0393)
- nrdB (Ribonucleotide reductase of class Ia (aerobic), beta subunit (EC 1.17.4.1)): 4 of 11 genomes (OB3087, GK0912, BH0502, Aflv_0390)
- nrdZ (Ribonucleotide reductase of class II (coenzyme B12-dependent) (EC 1.17.4.1)): 3 of 11 genomes (GK2419, BH2810, Pjdr2_3990)

Biological process: Deoxyribonucleotide biosynthesis
Effector: Deoxyribonucleotides
Regulator family: NrdR
